Reaction: ATP + NH3 + Undecaprenyl-diphospho-N-acetylmuramoyl-(N-acetylglucosamine)-L-alanyl-D-glutamyl-meso-2,6-diaminopimeloyl-D-alanyl-D-alanine <-> ADP + Phosphate + Undecaprenyl-diphospho-N-acetylmuramoyl-(N-acetylglucosamine)-L-alanyl-D-glutaminyl-meso-2,6-diaminopimeloyl-D-alanyl-D-alanine (SABIO-RK)